Type: protein
Organism: Homo sapiens

Targets:
- [this protein] up-regulates the quantity of calcitriol (small molecule) by chemical modification. PMID 12050193
- [this protein] down-regulates the quantity of calcidiol (small molecule) by chemical modification. PMID 12050193

Regulator: CYP27B1
Identifier: O15528
Protein name: 25-hydroxyvitamin D-1 alpha hydroxylase, mitochondrial